Caption: Downstream molecular signals of the insulin receptor pathway. Proteins outlined in gray are manipulated in knockout mouse models and discussed in detail in the current review. APS, adaptor proteins associated with pleckstrin homology and Src homology 2 domains; AS160, Akt substrate of 160 kDa; CAP, c-Cbl-associated protein; C3G, Crk Src homology 3-binding guanine nucleotide-releasing factor; mTOR, mammalian target of rapamycin; PDK1, phosphoinositide-dependent kinase 1; IP(3,4)P2, phosphatidylinositol-3,4-biphosphate; IP(3,4,5)P3, phosphatidylinositol-3,4,5-triphosphate; PKC, protein kinase C.
Paper: Transgenic Mouse Models Resistant to Diet-Induced Metabolic Disease: Is Energy Balance the Key?. Laura A. A. Gilliam, et al. J Pharmacol Exp Ther. 2012 Sep;342(3):631-636. PMC3422517, F1
Pathway figure: Downstream molecular signals of the insulin receptor pathway
